Rpl6 (MGI:MGI:108057)
GO-CAM causal activity model. Organism: Mus musculus.

Other statements:
- Rpl6 (located in cytoplasm) [PMID 11707324]
- Rpl6 (located in nucleolus) [PMID 11707324]
- Rpl6 (located in nucleus) [PMID 11707324]